4 hydroxyphenylacetate catabolism in Escherichia coli W
Subsystem of iECW_1372, a genome-scale metabolic model of Escherichia coli W. It holds 9 reactions and 8 genes.

1. 4 hydroxyphenylacetate 3 monooxygenase nadh, EC 1.14.14.9
   4-Hydroxyphenylacetate + H+ + Nicotinamide adenine dinucleotide - reduced + O2 → 3-4-Dihydroxyphenylacetate + H2O + Nicotinamide adenine dinucleotide  (cytosol)
   Genes: thiM [ECW_m2305] or thiD [ECW_m2304]

2. 3 4 dihydroxyphenylacetate 2 3 dioxygenase, EC 1.13.11.15
   3-4-Dihydroxyphenylacetate + O2 → 2-Hydroxy-5-carboxymethylmuconate-Semialdehyde + H+  (cytosol)
   Genes: fbaB [ECW_m2298]

3. 4 carboxy 2 hydroxymuconate 6 semialdehyde dehydrogenase, EC 1.1.1.312, 1.2.1.60
   2-Hydroxy-5-carboxymethylmuconate-Semialdehyde + H2O + Nicotinamide adenine dinucleotide → 5-Carboxymethyl-2-hydroxymuconate + 2 H+ + Nicotinamide adenine dinucleotide - reduced  (cytosol)
   Genes: gatY [ECW_m2297]

4. 5 carboxymethyl 2 hydroxymuconate delta isomerase, EC 5.3.3.10
   5-Carboxymethyl-2-hydroxymuconate → 5-Carboxy-2-oxohept-3-enedioate  (cytosol)
   Genes: yegT [ECW_m2299]

5. 5 carboxy 2 oxohept 3 enedioate decarboxylation
   5-Carboxy-2-oxohept-3-enedioate + H+ → 2-Hydroxyhepta-2-4-dienedioate + CO2  (cytosol)
   Genes: gatZ [ECW_m2296]

6. 2hh24dd hydratase
   2-Hydroxyhepta-2-4-dienedioate + H2O → 4-Hydroxy-2-ketopimelate  (cytosol)
   Genes: yegU [ECW_m2300]

7. 4h2kpi Lyase, EC 4.1.2.52
   4-Hydroxy-2-ketopimelate → Pyruvate + Succinic semialdehyde  (cytosol)
   Genes: yegV [ECW_m2301]

8. 4 hydroxyphenylacetate 3 monooxygenase FADH2, EC 1.14.14.9
   4-Hydroxyphenylacetate + Flavin adenine dinucleotide reduced + O2 → 3-4-Dihydroxyphenylacetate + Flavin adenine dinucleotide oxidized + H2O  (cytosol)
   Genes: thiD [ECW_m2304]

9. FAD reductase, EC 1.5.1.37, 1.5.1.36, 1.5.1.45
   Flavin adenine dinucleotide oxidized + H+ + Nicotinamide adenine dinucleotide - reduced → Flavin adenine dinucleotide reduced + Nicotinamide adenine dinucleotide  (cytosol)
   Genes: thiM [ECW_m2305]